Candidate Homo sapiens genes, from OCR of the figure and alias matching: KEAP1, AHR, SOD1, AR, PTGS2, ARNT

Caption: The molecular mechanisms associated with inflammatory and oxidative stress in response to chronic exposure to PM0.1. PM, particulate matter; ROS, generation of reactive oxygen; JNK, c-Jun kinase; AhR, Aryl hydrocarbon receptor; Nrf2, nuclear factor (erythroid-derived 2)-like 2; ARE, antioxidant response element; XRE, xenobiotic response element; AP-1-RE, AP-1 response element; NF-κB-RE, NF-κB response element; RelA, v-rel avian reticuloendotheliosis viral oncogene homolog A or p65; RelB, reticuloendotheliosis viral oncogene homologue B; NADPH, nicotinamide adenine dinucleotide phosphate-oxidase; Arnt, aryl hydrocarbon receptor nuclear translocator. Solid line: activation; dashed line: translocation; red line: inflammatory/oxidant pathway; red dashed line: anti-inflammatory/ anti-oxidant pathway.
Paper: Inhaled Pollutants: The Molecular Scene behind Respiratory and Systemic Diseases Associated with Ultrafine Particulate Matter. Hussein Traboulsi, et al. Int J Mol Sci. 2017 Feb;18(2):243. PMC5343780, Figure 1
Pathway figure: Molecular mechanisms associated with inflammatory and oxidative stress in response to chronic exposure to PM0.1
